Combined osteogenesis imperfecta and Ehlers-Danlos syndrome
KEGG disease H02724
Category: Congenital malformation

Combined osteogenesis imperfecta and Ehlers-Danlos syndrome (OIEDS) is a generalized connective tissue disorder characterized by features of both osteogenesis imperfecta (bone fragility, long bone fractures, blue sclerae, short stature) and Ehlers-Danlos syndrome (joint hyperextensibility, soft and hyperextensible skin, abnormal wound healing, easy bruising, vascular fragility). Mutations in COL1A1 are involved in this syndrome.

## Genes
- (OIEDS1) COL1A1 (collagen type I alpha 1 chain)
- (OIEDS2) COL1A2 (collagen type I alpha 2 chain)

## Pathways
- Cytoskeleton in muscle cells (hsa04820)
- Integrin signaling (hsa04518)

## Networks
- Cytoskeleton in muscle cells (nt06539)
- Integrin signaling (nt06548)

## Parent group
- Osteogenesis imperfecta
- Ehlers-Danlos syndrome

## Classification
- Human diseases in ICD-11 classification > 20 Developmental anomalies > Multiple developmental anomalies or syndromes > LD28  Syndromes with connective tissue involvement as a major feature
- Pathway-based classification of diseases > Cellular processes > nt06548  Integrin signaling
- Pathway-based classification of diseases > Cellular processes > nt06539  Cytoskeleton in muscle cells

## Cross-references
- ICD-11: LD28.1Y
- OMIM: 619115 619120

## References
- Cabral WA et al. Y-position cysteine substitution in type I collagen (alpha1(I) R888C/p.R1066C) is associated with osteogenesis imperfecta/Ehlers-Danlos syndrome phenotype. Hum Mutat 28:396-405 (2007) PMID:17206620 [OIEDS1]
- Malfait F et al. Helical mutations in type I collagen that affect the processing of the amino-propeptide result in an Osteogenesis Imperfecta/Ehlers-Danlos Syndrome  overlap syndrome. Orphanet J Rare Dis 8:78 (2013) PMID:23692737 [OIEDS1/2]
